Arf3, ADP-ribosylation factor 3 (Rattus norvegicus)

Lipid-related gene in the LIPID MAPS Proteome Database (LMP012912). Gene ID 140940. UniProt P61206.

Synonyms: Ac1-253;
Map Location: chromosome:7
Summary: may play a role in intracellular vesicular transport [RGD, Feb 2006]
KEGG pathways: Endocytosis
Reactome pathways: Metabolism; Metabolism of lipids and lipoproteins; PI Metabolism; Phospholipid metabolism; Synthesis of PIPs at the Golgi membrane
GO function: GTP binding (IEA)
GO process: protein transport (IEA); small GTPase mediated signal transduction (IEA); vesicle-mediated transport (IEA)
GO component: Golgi apparatus (IEA)
Domains: P-loop containing nucleoside triphosphate hydrolase; Small GTP-binding protein domain; Small GTPase superfamily, ARF type; Small GTPase superfamily, ARF/SAR type